# Phensuximide
KEGG compound C07437

[Properties]
Formula: C11H11NO2
Exact mass: 189.0790
Mol weight: 189.21

[Comment]
Same as: D00508

[Cross-references]
CAS: 86-34-0
PubChem: 9641
ChEBI: 8079
J-GLOBAL: J4.938G
